RHEA:53860: 7beta-hydroxy-3,12-dioxo-5beta-cholan-24-oate + NADP(+) = dehydrocholate + NADPH + H(+)

Left side:
- 7beta-hydroxy-3,12-dioxo-5beta-cholan-24-oate [7β-hydroxy-3,12-dioxo-5β-cholanate]: CHEBI:137882; formula C24H35O5, charge -1; SMILES C[C@H](CCC(=O)[O-])[C@H]1CC[C@H]2[C@@H]3[C@@H](O)C[C@@H]4CC(=O)CC[C@]4(C)[C@H]3CC(=O)[C@]12C
- NADP(+) [NADP(3−)]: CHEBI:58349; formula C21H25N7O17P3, charge -3; SMILES NC(=O)c1ccc[n+]([C@@H]2O[C@H](COP(=O)([O-])OP(=O)([O-])OC[C@H]3O[C@@H](n4cnc5c(N)ncnc54)[C@H](OP(=O)([O-])[O-])[C@@H]3O)[C@@H](O)[C@H]2O)c1
Right side:
- dehydrocholate [3,7,12-trioxo-5β-cholan-24-oate]: CHEBI:137881; formula C24H33O5, charge -1; SMILES C[C@H](CCC(=O)[O-])[C@H]1CC[C@H]2[C@@H]3C(=O)C[C@@H]4CC(=O)CC[C@]4(C)[C@H]3CC(=O)[C@]12C
- NADPH [NADPH(4−)]: CHEBI:57783; formula C21H26N7O17P3, charge -4; SMILES NC(=O)C1=CN([C@@H]2O[C@H](COP(=O)([O-])OP(=O)([O-])OC[C@H]3O[C@@H](n4cnc5c(N)ncnc54)[C@H](OP(=O)([O-])[O-])[C@@H]3O)[C@@H](O)[C@H]2O)C=CC1
- H(+) [hydron]: CHEBI:15378; formula H, charge 1; SMILES [H+]
Reaction SMILES (left to right): [H][C@@]12CC(=O)CC[C@]1(C)[C@@]1([H])CC(=O)[C@@]3(C)[C@@]([H])(CC[C@]3([H])[C@H](C)CCC(=O)[O-])[C@]1([H])[C@@H](O)C2.NC(=O)C1=CC=C[N+]([C@@H]2O[C@H](COP(=O)([O-])OP(=O)([O-])OC[C@H]3O[C@@H](N4C=NC5=C4N=CN=C5N)[C@H](OP(=O)([O-])[O-])[C@@H]3O)[C@@H](O)[C@H]2O)=C1>>[H][C@@]12CC(=O)CC[C@]1(C)[C@@]1([H])CC(=O)[C@@]3(C)[C@@]([H])(CC[C@]3([H])[C@H](C)CCC(=O)[O-])[C@]1([H])C(=O)C2.NC(=O)C1=CN([C@@H]2O[C@H](COP(=O)([O-])OP(=O)([O-])OC[C@H]3O[C@@H](N4C=NC5=C4N=CN=C5N)[C@H](OP(=O)([O-])[O-])[C@@H]3O)[C@@H](O)[C@H]2O)C=CC1.[H+]
Status: approved, chemically balanced.

Enzymes curated in Swiss-Prot (2 proteins, 2 organisms):
- Clostridium sardiniense (Clostridium absonum): hdhb, 7beta-hydroxysteroid dehydrogenase (G9FRD6; physiological direction right-to-left; experimental; PMID:22198717)
- Collinsella aerofaciens (strain ATCC 25986 / DSM 3979 / JCM 10188 / KCTC 3647 / NCTC 11838 / VPI 1003): COLAER_02088, 7beta-hydroxysteroid dehydrogenase (A4ECA9; experimental; PMID:21181147)

Literature: PMID:22198717
